Ortholog: Z-DNA binding protein 1
KEGG ortholog K12965
Symbol: ZBP1, DAI

## Pathways
Necroptosis (map04217)
Cytosolic DNA-sensing pathway (map04623)

## Functional classification
KEGG Orthology (KO) > Brite Hierarchies > Protein families: genetic information processing > Messenger RNA biogenesis
Messenger RNA biogenesis > Eukaryotic type > mRNA surveillance and transport factors > Factors involved in mRNA localization > Trans-acting binding proteins
Messenger RNA biogenesis > Eukaryotic type > mRNA surveillance and transport factors > mRNA cycle factors > Stress granule specific factors

## Genes in model organisms
Homo sapiens (human): ZBP1
Mus musculus (house mouse): Zbp1
Rattus norvegicus (rat): Zbp1

## References
Rothenburg S et al. Complex regulation of the human gene for the Z-DNA binding protein DLM-1. Nucleic Acids Res 30:993-1000 (2002) doi:10.1093/nar/30.4.993
Takaoka A et al. DAI (DLM-1/ZBP1) is a cytosolic DNA sensor and an activator of innate immune response. Nature 448:501-5 (2007) doi:10.1038/nature06013
